A compound

[Properties]
- Formula: C12H15N2O3PS
- Exact mass: 298.0541
- Mol weight: 298.2979

[Classification]
- Pesticides > Pesticides > Insecticides > Organophosphorus insecticides

The compound described above: Phoxim
KEGG compound C18757

[Comment]
- Same as: D08373

[Cross-references]
- CAS: 14816-18-3
- PubChem: 124489431
- ChEBI: 38812
